Med22: innate immunity interactions
Curated in InnateDB. Organism: Mus musculus.

- Stat4 interacts with Med22 (transcriptional regulation; Med22 dna). chromatin immunoprecipitation array, CD4-positive helper T cell, PMID 19710469